Ginkgo biloba extract
Homo sapiens, Comparative Toxicogenomics Database, MeSH C063170

Ginkgo biloba extract results in increased expression of mRNA:
- ABCB1, ABCC2, CYP1A2, CYP2B6, CYP3A4, UGT1A1 (PMID 19034627)
- GCLC (PMID 11673643)
- HSP90AA1 (PMID 19064852)

Ginkgo biloba extract results in decreased activity of protein:
- CYP1A2, CYP2C9, CYP2E1, CYP3A4 (PMID 15147983)

Ginkgo biloba extract results in increased expression of mRNA alternative form:
- ABCG2 (PMID 20804740)

Ginkgo biloba extract results in decreased expression of mRNA:
- CYP19A1 (PMID 26706698)

Ginkgo biloba extract results in increased expression of protein:
- GCLC (PMID 11673643)

Ginkgo biloba extract results in increased phosphorylation of protein:
- MAPK3 (PMID 18001288)

Interactions in context:
- Ginkgo biloba extract affects the reaction [Hydrogen Peroxide results in increased phosphorylation of and results in increased activity of AKT1 protein] (PMID 19414004)
- Ginkgo biloba extract inhibits the reaction [APP protein results in increased phosphorylation of and results in increased activity of AKT1 protein] (PMID 19464278)
- 1H-(1,2,4)oxadiazolo(4,3-a)quinoxalin-1-one inhibits the reaction [Ginkgo biloba extract inhibits the reaction [APP protein results in decreased phosphorylation of CREB1 protein]] (PMID 18001288)
- 2-(2-amino-3-methoxyphenyl)-4H-1-benzopyran-4-one inhibits the reaction [Ginkgo biloba extract inhibits the reaction [APP protein results in decreased phosphorylation of CREB1 protein]] (PMID 18001288)
- Ginkgo biloba extract inhibits the reaction [APP protein results in decreased expression of BDNF protein] (PMID 18001288)
- Ginkgo biloba extract inhibits the reaction [APP protein results in decreased phosphorylation of CREB1 protein] (PMID 18001288)
- Ginkgo biloba extract inhibits the reaction [APP protein results in increased abundance of Reactive Oxygen Species] (PMID 19464278)
- Ginkgo biloba extract inhibits the reaction [APP protein results in increased cleavage of and results in increased activity of CASP3 protein] (PMID 19464278)
- Ginkgo biloba extract inhibits the reaction [APP protein results in increased phosphorylation of and results in increased activity of MAPK1 protein] (PMID 19464278)
- Ginkgo biloba extract inhibits the reaction [APP protein results in increased phosphorylation of and results in increased activity of MAPK3 protein] (PMID 19464278)
- Ginkgo biloba extract inhibits the reaction [APP protein results in increased phosphorylation of and results in increased activity of MAPK8 protein] (PMID 19464278)
- KT 5823 inhibits the reaction [Ginkgo biloba extract inhibits the reaction [APP protein results in decreased phosphorylation of CREB1 protein]] (PMID 18001288)
- Staurosporine inhibits the reaction [Ginkgo biloba extract inhibits the reaction [APP protein results in decreased phosphorylation of CREB1 protein]] (PMID 18001288)
- Ginkgo biloba extract affects the reaction [Hydrogen Peroxide results in increased cleavage of and results in increased activity of CASP3 protein] (PMID 19414004)
- Ginkgo biloba extract inhibits the reaction [Dexamethasone results in increased expression of CASP3 protein] (PMID 19064852)
- Ginkgo biloba extract promotes the reaction [Dexamethasone results in increased expression of CRYAB mRNA] (PMID 19064852)
- Ginkgo biloba extract results in decreased expression of and results in decreased activity of CYP19A1 protein (PMID 26706698)
- [Ginkgo biloba extract results in increased expression of GCLC protein] which results in increased chemical synthesis of Glutathione (PMID 11673643)
- 2-(2-amino-3-methoxyphenyl)-4H-1-benzopyran-4-one inhibits the reaction [Ginkgo biloba extract results in increased phosphorylation of MAPK3 protein] (PMID 18001288)
- Ginkgo biloba extract affects the reaction [Hydrogen Peroxide results in increased phosphorylation of and results in increased activity of MAPK8 protein] (PMID 19414004)
- Ginkgo biloba extract inhibits the reaction [[sodium arsenite results in increased abundance of Arsenic] which results in decreased expression of MPG mRNA] (PMID 33378118)
- Ginkgo biloba extract inhibits the reaction [[sodium arsenite results in increased abundance of Arsenic] which results in decreased expression of MPG protein] (PMID 33378118)
- Ginkgo biloba extract inhibits the reaction [Dexamethasone results in increased expression of MYOC protein] (PMID 19064852)
- Ginkgo biloba extract inhibits the reaction [[sodium arsenite results in increased abundance of Arsenic] which results in decreased expression of PARP1 mRNA] (PMID 33378118)
- Ginkgo biloba extract inhibits the reaction [[sodium arsenite results in increased abundance of Arsenic] which results in decreased expression of XRCC1 mRNA] (PMID 33378118)
- Ginkgo biloba extract inhibits the reaction [[sodium arsenite results in increased abundance of Arsenic] which results in decreased expression of XRCC1 protein] (PMID 33378118)

Effects on cell and tissue processes:
- Ginkgo biloba extract results in decreased cell population proliferation, in MCF-7 Cells (PMID 26706698)
- Ginkgo biloba extract results in decreased cell population proliferation, in Hep G2 Cells (PMID 28943387)
- Ginkgo biloba extract results in decreased cell population proliferation, in Liver, Cell Line, Transformed (PMID 28943387)
- Ginkgo biloba extract inhibits the reaction [[sodium arsenite results in increased abundance of Arsenic] which results in increased cellular response to DNA damage stimulus], in HaCaT Cells (PMID 33378118)
- Ginkgo biloba extract inhibits the reaction [sodium arsenite results in increased methylated histone binding], in HaCaT Cells (PMID 33378118)
- Ginkgo biloba extract results in decreased positive regulation of cysteine-type endopeptidase activity involved in execution phase of apoptosis, in Hep G2 Cells (PMID 28943387)
- Ginkgo biloba extract results in decreased positive regulation of cysteine-type endopeptidase activity involved in execution phase of apoptosis, in Liver, Cell Line, Transformed (PMID 28943387)
- Ginkgo biloba extract results in increased positive regulation of reactive oxygen species biosynthetic process, in Liver, Cell Line, Transformed (PMID 28943387)
